Selenocysteinyl-tRNA(Sec) biosynthesis in Desulfatibacillum aliphaticivorans

Class: Aminoacyl-tRNA biosynthesis

Sub-pathway: L-seryl-tRNA(Sec) from L-serine and tRNA(Sec)
Step 1 of 1: Serine--tRNA ligase, gene serS (Dalk_4396), UniProt B8FNA6, EC 6.1.1.11
  tRNA(Ser) + L-serine + ATP = L-seryl-tRNA(Ser) + AMP + diphosphate + H(+) [RHEA:12292]
  tRNA(Sec) + L-serine + ATP = L-seryl-tRNA(Sec) + AMP + diphosphate + H(+) [RHEA:42580]
  Location: Cytoplasm
  Evidence for the pathway: by sequence model
